perphenazine GABA ester
Rattus norvegicus, Comparative Toxicogenomics Database, MeSH C539977

Perphenazine GABA ester results in increased secretion of protein:
- Prl (PMID 18757185)
